IL2RA (interleukin 2 receptor, alpha)
Signalling relations curated in SPIKE. Organism: Homo sapiens.

Member of: Cytokine receptors (family)
Interacts with: IL2 [PMID 6815536]